Reaction: 2 S-adenosyl-L-homocysteine (MNXM1102167) + cyclopropane phosphatidylglycerol dioctadec-11,12-cyclo-anoyl (MNXM736957) = 2 S-adenosyl-L-methionine (MNXM1363767) + Phosphatidylglycerol dioctadec-11-enoyl (MNXM162552)
Not balanced or not checked.
Compounds:
- S-adenosyl-L-homocysteine (MNXM1102167; chebi:57856), C14H20N6O5S, charge 0, SMILES NC1=NC=NC2=C1N=CN2[C@@H]1O[C@H](CSCC[C@H]([NH3+])C(=O)[O-])[C@@H](O)[C@H]1O
- cyclopropane phosphatidylglycerol dioctadec-11,12-cyclo-anoyl (MNXM736957; seedM:cpd15436)
- S-adenosyl-L-methionine (MNXM1363767; chebi:59789), C15H23N6O5S, charge 1, SMILES C[S+](CC[C@H]([NH3+])C(=O)[O-])C[C@H]1O[C@@H](N2C=NC3=C2N=CN=C3N)[C@H](O)[C@@H]1O
- Phosphatidylglycerol dioctadec-11-enoyl (MNXM162552; seedM:cpd15541)

The same reaction in each source database:
- ModelSEED: 2 S-Adenosyl-L-methionine + Phosphatidylglycerol dioctadec-11-enoyl = 2 S-Adenosyl-homocysteine + 2 H+ + cyclopropane phosphatidylglycerol dioctadec-11,12-cyclo-anoyl

Names: cyclopropane fatty acid synthase (Phosphatidylglycerol, n-C18:0); CFAS180G; cyclopropane-fatty-acyl-phospholipid synthase
EC numbers: 2.1.1.79 (cyclopropane-fatty-acyl-phospholipid synthase)
Source identifiers: ModelSEED rxn08209
MetaNetX MNXR135743
